A drug

Properties
Formula: C13H9N5O6
Exact mass: 331.0553
Mol weight: 331.24

Efficacy
Neuroprotectant, Stroke treatment, AMPA receptor antagonist

Pathways of the targets
Neuroactive ligand-receptor interaction (hsa04080)
Glutamatergic synapse (hsa04724)
Dopaminergic synapse (hsa04728)

Class
Neuropsychiatric agent
DG03199  Antiepileptic agent
DG01569  AMPA receptor antagonist

The drug described above: Zonampanel (INN/USAN)
KEGG drug D09035

Classification
Drug groups > Neuropsychiatric agent > DG03199  Antiepileptic agent > DG01569  AMPA receptor antagonist
Target-based classification of drugs > Ion channels > Ligand-gated ion channels > Glutamate (ionotropic), non-NMDA > GRIA

Comment
Treatment of ischemic stroke

Cross-references
CAS: 210245-80-0
PubChem: 96025718
LigandBox: D09035
